Regulator: PIR (pirin)
Species: Homo sapiens
Database: CollecTRI2
Regulator class: transcription cofactor
Content: signed links from curated resources and from text mining of abstracts (ExTRI2); counts in brackets are statements of an increase or a decrease

Activated targets (9):
- VIM (vimentin): ExTRI2; PMID 29118270
- E2F1 (E2F transcription factor 1): ExTRI2 (5 up, 0 down); PMID 31500513, 34262943
- CDK5RAP1 (CDK5RAP1 mitochondrial tRNA methylthiotransferase): ExTRI2; PMID 31519819
- SNAI1 (snail family transcriptional repressor 1): ExTRI2; PMID 29118270
- SNAI2 (snail family transcriptional repressor 2): ExTRI2; PMID 29118270
- CDK4 (cyclin dependent kinase 4): ExTRI2; PMID 31500513
- NQO1 (NAD(P)H quinone dehydrogenase 1): ExTRI2; PMID 35204145, 19524605
- DDR1 (discoidin domain receptor tyrosine kinase 1): ExTRI2 (2 up, 0 down); PMID 31500513
- CDK6 (cyclin dependent kinase 6): ExTRI2; PMID 31500513

Repressed targets (10):
- ACSL4 (acyl-CoA synthetase long chain family member 4): ExTRI2; PMID 33373853
- MAP2K7 (mitogen-activated protein kinase kinase 7): ExTRI2; PMID 38182573
- MSX1 (msh homeobox 1): ExTRI2; PMID 34853328
- PC (pyruvate carboxylase): ExTRI2 (1 up, 1 down); PMID 34249688
- YBX1 (Y-box binding protein 1): ExTRI2; PMID 38182573
- EAF2 (ELL associated factor 2): ExTRI2 (0 up, 4 down); PMID 24272884
- MEG3 (maternally expressed 3): ExTRI2; PMID 29499952
- GSTP1 (glutathione S-transferase pi 1): ExTRI2 (0 up, 2 down); PMID 37743306
- CDH1 (cadherin 1): ExTRI2 (1 up, 2 down); PMID 25680527, 29118270
- KDM5B (lysine demethylase 5B): ExTRI2; PMID 37308689

Targets with no sign in the literature, given a positive sign by the database's default rules (7):
- ACE2 (angiotensin converting enzyme 2): ExTRI2; PMID 38033031
- CD1A (CD1a molecule): ExTRI2; PMID 26755820
- CES1 (carboxylesterase 1): ExTRI2; PMID 19524605
- NFKB1 (nuclear factor kappa B subunit 1): TRRUST; PMID 14573596
- PVT1 (Pvt1 oncogene): ExTRI2; PMID 26928440
- TERC (telomerase RNA component): ExTRI2; PMID 26928440
- VEGFD (vascular endothelial growth factor D): ExTRI2; PMID 38033031
